DLAT (dihydrolipoamide S-acetyltransferase)
Signalling relations curated in SPIKE. Organism: Homo sapiens.

Interacts with: NLK (IP) [PMID 16713569]; PDK4 (IP) [PMID 16189514]; PDK3 (IP) [PMID 16189514]; PDK2 (IP) [PMID 16189514]; PDK1 (IP) [PMID 16189514]; PDHB (IP) [PMID 16189514, 18206651]; PDHA1 (IP) [PMID 16189514]; PDHX (IP) [PMID 16189514]; HLA-B (Y2H) [PMID 17145710]